Pathway: protein lipoylation via endogenous pathway
Organism: Debaryomyces hansenii (strain ATCC 36239 / CBS 767 / BCRC 21394 / JCM 1990 / NBRC 0083 / IGC 2968) (Yeast) (Torulaspora hansenii)

Class: Protein modification

Sub-pathway: protein N(6)-(lipoyl)lysine from octanoyl-[acyl-carrier-protein]
Step 2 of 2: Lipoyl synthase, mitochondrial, gene DEHA2G18854g, UniProt B5RUV1, EC 2.8.1.8
  [[Fe-S] cluster scaffold protein carrying a second [4Fe-4S](2+) cluster] + N(6)-octanoyl-L-lysyl-[protein] + 2 oxidized [2Fe-2S]-[ferredoxin] + 2 S-adenosyl-L-methionine + 4 H(+) = [[Fe-S] cluster scaffold protein] + N(6)-[(R)-dihydrolipoyl]-L-lysyl-[protein] + 4 Fe(3+) + 2 hydrogen sulfide + 2 5'-deoxyadenosine + 2 L-methionine + 2 reduced [2Fe-2S]-[ferredoxin] [RHEA:16585]
  Cofactors: [4Fe-4S] cluster
  Location: Mitochondrion
  Evidence for the pathway: by sequence model
